Relations of Homo sapiens MIR596 in Comparative Toxicogenomics Database, through Pathway Commons

MIR596 is affected by benzo[a]pyrene [PMID 27901495]; hydrogen peroxide [PMID 26339600]; progesterone [PMID 22950660].